Inflammasome regulation enabled by samhd1a Drer
Organism: Danio rerio
Type: Gene Ontology causal activity model
Gene products: samhd1a

Activities:
1. activity of samhd1a [mutant phenotype: PMID 41538457]
   is causally upstream of or within regulation of NLRP3 inflammasome complex assembly [mutant phenotype: PMID 41538457]